4-hydroxythreonine-4-phosphate dehydrogenase (gene PDXA, UniProt Q89ZK3, HMDBP12833); also called 4-(phosphohydroxy)-L-threonine dehydrogenase

Organism: Bacteroides thetaiotaomicron VPI-5482
EC: 1.1.1.262
Specific function: Catalyzes the NAD(P)-dependent oxidation of 4-(phosphooxy)-L-threonine (HTP) into 2-amino-3-oxo-4-(phosphooxy)butyric acid which spontaneously decarboxylates to form 3-amino-2-oxopropyl phosphate (AHAP).
Domains: PdxA (PF04166)

Pathways
pyridoxine 5'-phosphate biosynthesis

Associated metabolites
D-Erythrose

Gene Ontology
Biological process: pyridoxine biosynthetic process
Cellular component: cytoplasm
Molecular function: NAD binding; metal ion binding; 4-hydroxythreonine-4-phosphate dehydrogenase activity

References
PMID 12663928